SynGO synapse annotation of GABBR1
Organism: Macaca mulatta
Type: Gene Ontology causal activity model
Rationale: Fig.4: The bar graph shows that some GABBR1 is located in the PSD membrane, but that most receptor resides in the extrasynaptic plasma membrane.. Experimental description: "Five adult male rhesus monkeys (3-5 kg) were ..."
Gene products: GABBR1

Annotated activities:
1. activity of GABBR1 [electron microscopy, immunodetection assay: PMID 15749345]
   occurs in: postsynaptic membrane (part of globus pallidus) [PMID 15749345]